A drug

Properties:
* Formula: C32H30F5N3O5
* Exact mass: 631.2106
* Mol weight: 631.59

Efficacy:
* Anti-endometriosis, Gonadotropin-releasing hormone receptor antagonist

Targets:
* GNRHR

Pathways of the targets:
* Neuroactive ligand-receptor interaction (hsa04080)
* GnRH signaling pathway (hsa04912)

This drug is Elagolix (USAN/INN).
KEGG drug D09335

Classification:
* Anatomical Therapeutic Chemical (ATC) classification > H SYSTEMIC HORMONAL PREPARATIONS, EXCL. SEX HORMONES AND INSULINS > H01 PITUITARY AND HYPOTHALAMIC HORMONES AND ANALOGUES > H01C HYPOTHALAMIC HORMONES > H01CC Anti-gonadotropin-releasing hormones > H01CC03 Elagolix
* Target-based classification of drugs > G Protein-coupled receptors > Rhodopsin family > Gonadotropin-releasing hormone > GNRHR

Comment:
* Treatment of hormone-dependent diseases such as endometriosis, uterine fibroids, prostate cancer, and benign prostatic hyperplasia
* ATC code: H01CC03
* Chemical structure group: DG01345
* Product (DG01345): D09336<US>

Cross-references:
* CAS: 834153-87-6
* PubChem: 96026015
* ChEBI: 177453
* PDB-CCD: F5O[PDBj]
* LigandBox: D09335
